An enzyme

This enzyme is Deleted entry.
EC 1.8.1.3
Class: Oxidoreductases > Acting on a sulfur group of donors > With NAD+ or NADP+ as acceptor

Comment:
Deleted entry: hypotaurine dehydrogenase. The reaction is now known to be catalyzed by EC 1.14.13.8, flavin-containing monooxygenase.

History:
EC 1.8.1.3 created 1972, deleted 2022
